Calcium Nitrate (cpd30648) in ModelSEED biochemistry

Formed in:
- Calcium Nitrate [inside] <=> Calcium Nitrate [outside] (rxn39185)